hinokiresinol biosynthesis (MetaCyc pathway; reactions matched in BKMS-react)

1. 4-coumaryl alcohol + (E)-4-coumaroyl-CoA = 4-coumaryl-4-coumarate + coenzyme A
   enzyme:  (EC 2.3.1); no enzyme assigned
   note: natural substrates
   ids: MetaCyc RXN-16366; SABIO-RK 15602
2. 4-coumaryl-4-coumarate = (7S)-cis-hinokiresinol + CO2
   enzyme: no enzyme assigned
   note: natural substrates
   ids: MetaCyc RXN-16367
3. 4-coumaryl-4-coumarate = (7S)-trans-hinokiresinol + CO2
   enzyme: no enzyme assigned
   note: natural substrates
   ids: MetaCyc RXN-16368
4. 4-coumaryl-4-coumarate = (7R)-trans-hinokiresinol + CO2
   enzyme: no enzyme assigned
   note: natural substrates
   ids: MetaCyc RXN-16372
Gene names in square brackets are Swiss-Prot proteins with that EC number.